RHEA:56304: rifampicin phosphotransferase

Enzyme classification: EC 2.7.9.6, rifampicin phosphotransferase
Equation: rifampicin + ATP + H2O = 21-phosphorifampicin + AMP + phosphate + 2 H(+)
Participants:
- rifampicin [rifampicin zwitterion]: CHEBI:71365; formula C43H58N4O12, charge 0; SMILES CO[C@H]1/C=C/O[C@@]2(C)Oc3c(C)c([O-])c4c(O)c(c(/C=N/N5CC[NH+](C)CC5)c(O)c4c3C2=O)NC(=O)/C(C)=C\C=C\[C@H](C)[C@H](O)[C@@H](C)[C@@H](O)[C@@H](C)[C@H](OC(C)=O)[C@@H]1C
- ATP [ATP(4−)]: CHEBI:30616; formula C10H12N5O13P3, charge -4; SMILES Nc1ncnc2c1ncn2[C@@H]1O[C@H](COP(=O)([O-])OP(=O)([O-])OP(=O)([O-])[O-])[C@@H](O)[C@H]1O
- H2O [water]: CHEBI:15377; formula H2O, charge 0; SMILES O
- 21-phosphorifampicin [21-phosphorifampicin(2−)]: CHEBI:140195; formula C43H57N4O15P, charge -2; SMILES CO[C@H]1/C=C/O[C@@]2(C)Oc3c(C)c([O-])c4c(O)c(c(/C=N/N5CC[NH+](C)CC5)c(O)c4c3C2=O)NC(=O)/C(C)=C\C=C\[C@H](C)[C@H](OP(=O)([O-])[O-])[C@@H](C)[C@@H](O)[C@@H](C)[C@H](OC(C)=O)[C@@H]1C
- AMP [adenosine 5'-monophosphate(2−)]: CHEBI:456215; formula C10H12N5O7P, charge -2; SMILES Nc1ncnc2c1ncn2[C@@H]1O[C@H](COP(=O)([O-])[O-])[C@@H](O)[C@H]1O
- phosphate [hydrogenphosphate]: CHEBI:43474; formula HO4P, charge -2; SMILES O=P([O-])([O-])O
- 2 x H(+) [hydron]: CHEBI:15378; formula H, charge 1; SMILES [H+]
Reaction SMILES (left to right): CO[C@H]1/C=C/O[C@@]2(C)OC3=C(C2=O)C2=C(O)\C(/C=N/N4CC[NH+](C)CC4)=C(NC(=O)/C(C)=C\C=C\[C@H](C)[C@H](O)[C@@H](C)[C@@H](O)[C@@H](C)[C@H](OC(C)=O)[C@@H]1C)/C(O)=C\2C(/[O-])=C\3C.NC1=NC=NC2=C1N=CN2[C@@H]1O[C@H](COP(=O)([O-])OP(=O)([O-])OP(=O)([O-])[O-])[C@@H](O)[C@H]1O.[H]O[H]>>CO[C@H]1/C=C/O[C@@]2(C)OC3=C(C2=O)C2=C(O)\C(/C=N/N4CC[NH+](C)CC4)=C(NC(=O)/C(C)=C\C=C\[C@H](C)[C@H](OP(=O)([O-])[O-])[C@@H](C)[C@@H](O)[C@@H](C)[C@H](OC(C)=O)[C@@H]1C)/C(O)=C\2C(/[O-])=C\3C.NC1=NC=NC2=C1N=CN2[C@@H]1O[C@H](COP(=O)([O-])[O-])[C@@H](O)[C@H]1O.O=P([O-])([O-])O.[H+].[H+]
Status: approved, chemically balanced.
Cross-references: MetaCyc RXN-18733; KEGG R11964

Enzymes curated in Swiss-Prot (5 proteins, 5 organisms):
- Bacillus cereus (strain ATCC 14579 / DSM 31 / CCUG 7414 / JCM 2152 / NBRC 15305 / NCIMB 9373 / NCTC 2599 / NRRL B-3711): rph, Rifampicin phosphotransferase (Q81BR3; physiological direction left-to-right; experimental; PMID:24778229)
- Listeria monocytogenes serotype 4b (strain F2365): rph, Rifampicin phosphotransferase (A0A0X1KHF9; physiological direction left-to-right; experimental; PMID:24778229, PMID:27001859, PMID:27103605)
- Streptomyces sp: rph, Rifampicin phosphotransferase (A0A059WGE7; physiological direction left-to-right; experimental; PMID:24778229)
- Streptomyces sviceus (strain ATCC 29083 / DSM 924 / JCM 4929 / NBRC 13980 / NCIMB 11184 / NRRL 5439 / UC 5370): rph, Rifampicin phosphotransferase (B5I920; physiological direction left-to-right; experimental; PMID:24778229)
- Bacillus subtilis (strain 168): rph, Rifampicin phosphotransferase (O34309; physiological direction left-to-right; by similarity)

Literature: PMID:27103605, PMID:24778229
